A KEGG ortholog group

Name of this ortholog: U6 snRNA (guanine-N(2))-methyltransferase THUMPD2
KEGG ortholog K28400
Symbol: THUMPD2
EC: 2.1.1.-

Genes in model organisms
Homo sapiens (human): THUMPD2
